Caption: Pathway enrichment analysis of 45 identified metabolites in leaves of creeping bentgrass regulated by spermine under the normal condition, water stress, and heat stress.
Paper: Spermine-mediated metabolic homeostasis improves growth and stress tolerance in creeping bentgrass (Agrostis stolonifera) under water or high-temperature stress. Zhou Li, et al. Front Plant Sci. 2022;13:944358. PMC9404338, F8
Pathway figure: Spermine-mediated metabolic homeostasis improves growth and stress tolerance in creeping bentgrass (Agrostis stolonifera) under water or high-temperature stress
